# S15 regulon

Organism: Corynebacterium aurimucosum ATCC 700975
Source: RegPrecise 3
Regulator type: RNA regulatory element
Size: 1 genes in 1 operons
Method: comparative genomics reconstruction; positions are relative to the first gene's start codon

Regulated operons:
Operon rpsO
  Element: CAGGCAGCGCCTTAA... at -59 (score 25.7)
  rpsO (cauri_1521): 30S ribosomal protein S15

Biological process: Ribosome biogenesis
Regulator family: RF00114
Regulog: S15 - Corynebacteriaceae
